A lipid-related gene of Danio rerio (LIPID MAPS Proteome Database).

Subcellular Location: Secreted .
GO function: lipid binding (IEA)
GO process: lipid transport (IEA); lipoprotein metabolic process (IEA)
GO component: extracellular region (IEA)
Domains: Apolipoprotein A/E

Name of this entry: apoa4b.1, apolipoprotein A-IV b, tandem duplicate 1 (Danio rerio).